Curated chemical-gene interactions, Comparative Toxicogenomics Database
Organism: Gyps fulvus

Interactions in context:
- ALAD protein results in decreased abundance of the compound (PMID 25569843)

Compound: Thiobarbituric Acid Reactive Substances (MeSH D017392)
